A KEGG ortholog group

Pathways
- Polycomb repressive complex (map03083)

Diseases
- Shukla-Vernon syndrome (H02622)

Functional classification
- KEGG Orthology (KO) > Brite Hierarchies > Protein families: genetic information processing > Chromosome and associated proteins
- KEGG Orthology (KO) > Brite Hierarchies > Protein families: signaling and cellular processes > Cilium and associated proteins
- Chromosome and associated proteins > Eukaryotic type > Histone modification proteins > Polycomb repressive complex (PRC) and associated proteins > Noncanonical PRC1 (PRC1.1)
- Cilium and associated proteins > Motile cilia and associated proteins > Sperm associated proteins

This ortholog is BCL-6 corepressor-like protein 1.
KEGG ortholog K26199
Symbol: BCORL1

Genes in model organisms
- Homo sapiens (human): BCORL1
- Mus musculus (house mouse): Bcorl1
- Rattus norvegicus (rat): Bcorl1
- Danio rerio (zebrafish): bcorl1

Cross-references
- GO: 0003714

References
- Pagan JK et al. A novel corepressor, BCoR-L1, represses transcription through an interaction with CtBP. J Biol Chem 282:15248-57 (2007) doi:10.1074/jbc.M700246200
